CBLB (Homo sapiens): relations recorded in Comparative Toxicogenomics Database
Pathway Commons computed the links between genes from records about chemicals. Many just mean that two genes share a chemical or a treatment in the cited papers.

CBLB has its expression controlled by EGF [PMID 24758408]; NOG [PMID 27188386]; PPARA [PMID 19710929].
CBLB has its state changed by ABCB1 [PMID 25728017, 28903495]; ALAD [PMID 16341691, 19515364, 20510440, 28903495, 30025905, 30081045]; ALDH2 [PMID 28212632, 28903495]; AQP7 [PMID 11972053, 32406909]; AQP9 [PMID 11972053, 19341753, 32406909]; AS3MT [PMID 28537708, 32406909]; BACH1 [PMID 28903495, 36096218]; CTSL [PMID 23968587, 32406909]; GCLM [PMID 25728017, 28903495]; GSTO1 [PMID 16930657, 32406909]; GSTT1 [PMID 25728017, 28903495]; HECTD4 [PMID 28212632, 28903495]; MT2A [PMID 22005883, 28903495]; MYL2 [PMID 28212632, 28903495]; PNP [PMID 12928150, 19248796, 32406909]; SLC11A2 [PMID 25483413, 28903495]; SLC4A7 [PMID 17687451, 28903495]; SLCO1B1 [PMID 16479312, 32406909]; STIM1 [PMID 24953315, 28903495]; TRPC1 [PMID 24953315, 28903495]; VDR [PMID 19515364, 20692022, 23433214, 28903495].
CBLB is affected by (-)-epigallocatechin 3-gallate [PMID 22079256]; 17beta-estradiol [PMID 24758408]; 4-hydroxynon-2-enal [PMID 12419474]; Copper [PMID 20971185, 30911355]; Enterolactone [PMID 19167446]; Lactic Acid [PMID 30851411]; Selenium [PMID 19244175]; Vitamin E [PMID 19244175]; acrolein [PMID 32699268]; aflatoxin B1 [PMID 20106945, 27153756, 30157460]; alpha-pinene [PMID 32699268]; aristolochic acid A [PMID 33212167]; arsenite(3-) [PMID 32406909]; azoxystrobin [PMID 33512557]; benzene [PMID 19162166]; benzo[a]pyrene [PMID 20064835, 27901495]; benzo[a]pyrene diol epoxide I [PMID 19150397]; bisphenol A [PMID 31601247]; butanal [PMID 26079696]; caffeine [PMID 35688186]; calcitriol [PMID 16002434]; chelator [PMID 30911355]; cobalt dichloride [PMID 19376846]; copper(II) sulfate [PMID 19549813]; coumestrol [PMID 19167446].
CBLB is affected by crocidolite asbestos [PMID 29523930]; cyclosporin A [PMID 20106945, 25562108]; deguelin [PMID 33512557]; dorsomorphin [PMID 27188386]; doxorubicin [PMID 29803840]; formaldehyde [PMID 17938736, 20655997]; hydrogen peroxide [PMID 18951874, 20044591]; lead(0) [PMID 28903495]; methotrexate [PMID 24449571]; nickel atom [PMID 25583101]; nickel sulfate [PMID 22714537]; ozone [PMID 32699268]; paracetamol [PMID 25458485, 26690555, 33387578]; pentanal [PMID 26079696]; perfluorohexanesulfonic acid [PMID 25812627]; perfluorononanoic acid [PMID 25812627, 32588087]; perfluorooctane-1-sulfonic acid [PMID 25812627]; perfluorooctanoic acid [PMID 25812627]; picoxystrobin [PMID 33512557]; pirinixic acid [PMID 19710929]; potassium chromate [PMID 22079256]; pyrimidifen [PMID 33512557]; sodium arsenite [PMID 29301061, 34032870]; sulforaphane [PMID 31838189]; sunitinib [PMID 31533062].
CBLB is affected by tebufenpyrad [PMID 33512557]; trichostatin A [PMID 24935251, 26272509, 27188386]; urethane [PMID 28818685]; valproic acid [PMID 23179753, 24935251, 25979313, 26272509, 27188386]; volatile organic compound [PMID 32699268]; vorinostat [PMID 27188386].
CBLB is in a complex with G3BP1.